Caption: GA biosynthetic pathway in rice. (Figure courtesy of , with permission of American Society of Plant Biologists.)
Paper: Gibberellin Metabolism Enzymes in Rice. Aleel K. Grennan. Plant Physiol. 2006 Jun;141(2):524-526. PMC1475483, Figure 1
Pathway figure: GA biosynthetic pathway in rice
